# 1,7-Dimethylxanthine + NADPH + H+ + Oxygen <=> 1-Methylxanthine + NADP+ + Formaldehyde + H2O
KEGG reaction R07960

Equation:
1,7-Dimethylxanthine + NADPH + H+ + Oxygen <=> 1-Methylxanthine + NADP+ + Formaldehyde + H2O

Compounds:
* H2O (C00001, H2O)
* NADPH (C00005, C21H30N7O17P3)
* NADP+ (C00006, C21H29N7O17P3)
* Oxygen (C00007, O2)
* Formaldehyde (C00067, CH2O)
* H+ (C00080, H)
* 1,7-Dimethylxanthine (C13747, C7H8N4O2)
* 1-Methylxanthine (C16358, C6H6N4O2)

Substrate-product pairs:
* NADPH / NADP+ (RC00001)
* Formaldehyde / 1,7-Dimethylxanthine (RC01797)
* 1,7-Dimethylxanthine / 1-Methylxanthine (RC01827)

Pathways:
* Caffeine metabolism (map00232)
* Metabolic pathways (map01100)
* Biosynthesis of secondary metabolites (map01110)

Enzymes:
* (EC 1.13.12.-)

Comment:
* paraxanthine demethylase
